Reaction: 4-Hydroxy-3-methylbenzoic acid (MNXM1100189) + NADPH (MNXM738702) = 4-Hydroxy-3-methylbenzaldehyde (MNXM1100190) + NADP(+) (MNXM5) + H2O (WATER)
Not balanced or not checked.
Compounds:
- 4-Hydroxy-3-methylbenzoic acid (MNXM1100189; sabiorkM:31099)
- NADPH (MNXM738702; chebi:57783), C21H26N7O17P3, charge -4, SMILES NC(=O)C1=CN([C@@H]2O[C@H](COP(=O)([O-])OP(=O)([O-])OC[C@H]3O[C@@H](N4C=NC5=C4N=CN=C5N)[C@H](OP(=O)([O-])[O-])[C@@H]3O)[C@@H](O)[C@H]2O)C=CC1
- 4-Hydroxy-3-methylbenzaldehyde (MNXM1100190; sabiorkM:31100)
- NADP(+) (MNXM5; chebi:58349), C21H25N7O17P3, charge -3, SMILES NC(=O)C1=CC=C[N+]([C@@H]2O[C@H](COP(=O)([O-])OP(=O)([O-])OC[C@H]3O[C@@H](N4C=NC5=C4N=CN=C5N)[C@H](OP(=O)([O-])[O-])[C@@H]3O)[C@@H](O)[C@H]2O)=C1
- H2O (WATER; mnx:WATER), H2O, charge 0, SMILES [H]O[H]

The same reaction in each source database:
- SABIO-RK: H2O + NADP+ + 4-Hydroxy-3-methylbenzaldehyde = H+ + NADPH + 4-Hydroxy-3-methylbenzoic acid

Names: 4-hydroxybenzaldehyde dehydrogenase (NADP(+))
EC numbers: 1.2.1.96 (4-hydroxybenzaldehyde dehydrogenase (NADP(+)))
Source identifiers: SABIO-RK 15065
MetaNetX MNXR172848
